Transcription factor: PAX5 (paired box 5)
Organism: Homo sapiens
Source: CollecTRI
Content: signed transcription factor to target gene interactions collected from curated and text-mined resources

Activated targets (19):
- AICDA (activation induced cytidine deaminase): ExTRI, Pavlidis2021; PMID 22956488, 23820005
- BAX (BCL2 associated X, apoptosis regulator): TRRUST; PMID 22105368
- BGLAP (bone gamma-carboxyglutamate protein): ExTRI, NTNU curated; PMID 22807088
- BLNK (B cell linker): ExTRI, NTNU curated, Pavlidis2021; PMID 12387741
- CD72 (CD72 molecule): ExTRI, Pavlidis2021; PMID 9794407
- CD79A (CD79a molecule): ExTRI, GEREDB, TRRUST; PMID 10435576, 11779502, 12446773, 12612069, 14500810, 15361869, 18641300, 19616560, 8804314, 9545244, 9743352
- CDKN1A (cyclin dependent kinase inhibitor 1A): TRRUST; PMID 22105368
- EBF1 (EBF transcription factor 1): ExTRI, Pavlidis2021; PMID 17101802
- FHL2 (four and a half LIM domains 2): ExTRI, TRRUST; PMID 21540083
- LEF1 (lymphoid enhancer binding factor 1): ExTRI, NTNU curated, TRRUST; PMID 9545244
- MET (MET proto-oncogene, receptor tyrosine kinase): GEREDB, TRRUST; PMID 19139719, 24628993
- MYCN (MYCN proto-oncogene, bHLH transcription factor): TRRUST; PMID 9545244
- NEDD9 (neural precursor cell expressed, developmentally down-regulated 9): ExTRI, NTNU curated; PMID 21552207
- NR1I2 (nuclear receptor subfamily 1 group I member 2): Pavlidis2021; PMID 25265064
- PRDX6 (peroxiredoxin 6): ExTRI, GEREDB, Pavlidis2021; PMID 18172866
- RAG2 (recombination activating 2): ExTRI, GOA, NTNU curated, Pavlidis2021, TRRUST; PMID 10435576, 11074256, 11094072, 11781241, 12044781, 12244173
- SP7 (Sp7 transcription factor): ExTRI, NTNU curated; PMID 22807088
- TERT (telomerase reverse transcriptase): ExTRI, TRRUST; PMID 19806612
- TIMP1 (TIMP metallopeptidase inhibitor 1): TRRUST; PMID 22105368

Repressed targets (9):
- BCL2 (BCL2 apoptosis regulator): TRRUST; PMID 22105368
- CCND1 (cyclin D1): TRRUST; PMID 22105368
- CSF1R (colony stimulating factor 1 receptor): ExTRI, Pavlidis2021; PMID 16482219, 21549805
- MMP1 (matrix metallopeptidase 1): TRRUST; PMID 22105368
- NOTCH1 (notch receptor 1): GEREDB; PMID 12479824
- PRDM1 (PR/SET domain 1): DoRothEA-A, ExTRI, HTRI, TRRUST; PMID 17682124, 22593617
- SDC1 (syndecan 1): GEREDB; PMID 9120274
- SPI1 (Spi-1 proto-oncogene): ExTRI, GEREDB; PMID 10688639, 11179673, 21549805
- XBP1 (X-box binding protein 1): DoRothEA-A, ExTRI, GEREDB, HTRI, TRRUST; PMID 12524387, 17257674, 20483239, 8627152

Targets with no sign in the literature, counted as activated by default (40):
- ABL1 (ABL proto-oncogene 1, non-receptor tyrosine kinase): ExTRI; PMID 22858985
- BACH2 (BACH transcriptional regulator 2): NTNU curated; PMID 22858985
- BCR (BCR activator of RhoGEF and GTPase): ExTRI; PMID 22858985
- BLK (BLK proto-oncogene, Src family tyrosine kinase): ExTRI, Pavlidis2021, TRRUST; PMID 10455134, 10553071, 14594818, 18697940, 8195169, 8759736, 9660839
- CD19 (CD19 molecule): ExTRI, NTNU curated, Pavlidis2021, TRRUST; PMID 10666449, 11359826, 12907641, 1375324, 15163413, 17513763, 18617575, 20208555, 7532151, 7541987, 8639790, 9722295
- CR1 (complement C3b/C4b receptor 1 (Knops blood group)): GEREDB; PMID 15067064
- CR2 (complement C3d receptor 2): Pavlidis2021; PMID 17513763
- CTNNB1 (catenin beta 1): ExTRI, NTNU curated; PMID 14706452
- EXOSC1 (exosome component 1): ExTRI; PMID 9808580
- FCER2 (Fc epsilon receptor II): Pavlidis2021, TRRUST; PMID 12731041, 17513763
- FDPS (farnesyl diphosphate synthase): ExTRI, Pavlidis2021; PMID 19056481
- FGF8 (fibroblast growth factor 8): ExTRI; PMID 11124114
- FLT3 (fms related receptor tyrosine kinase 3): ExTRI; PMID 16618805
- GADD45A (growth arrest and DNA damage inducible alpha): ExTRI; PMID 23820005
- GSTM1 (glutathione S-transferase mu 1): ExTRI; PMID 9722295
- IGHE (immunoglobulin heavy constant epsilon): ExTRI; PMID 9743352
- IGHM (immunoglobulin heavy constant mu): ExTRI; PMID 15007090
- IGLL1 (immunoglobulin lambda like polypeptide 1): ExTRI; PMID 9079818
- IL2 (interleukin 2): ExTRI; PMID 10336503
- IL7 (interleukin 7): ExTRI; PMID 12811842
- JCHAIN (joining chain of multimeric IgA and IgM): ExTRI; PMID 8885870, 9808580
- MPPED2 (metallophosphoesterase domain containing 2): ExTRI; PMID 11535600
- NCAM1 (neural cell adhesion molecule 1): ExTRI; PMID 19235015
- PAX2 (paired box 2): GEREDB; PMID 10934015
- PAX5 (paired box 5): ExTRI; PMID 10524622, 11779502, 17682124, 18172866, 19237549, 20208555, 21156323, 8650231, 9722295
- PAX8 (paired box 8): ExTRI; PMID 8521821
- PIM2 (Pim-2 proto-oncogene, serine/threonine kinase): ExTRI; PMID 21299464
- PRKCE (protein kinase C epsilon): TRRUST; PMID 9190940
- RB1 (RB transcriptional corepressor 1): ExTRI, TRRUST; PMID 10197586
- RUNX2 (RUNX family transcription factor 2): ExTRI, NTNU curated; PMID 22807088
- SLC22A2 (solute carrier family 22 member 2): ExTRI; PMID 2107075
- SLC9A8 (solute carrier family 9 member A8): ExTRI; PMID 20671194
- SPIB (Spi-B transcription factor): ExTRI; PMID 19553523
- THBS1 (thrombospondin 1): ExTRI; PMID 23438850
- TP53 (tumor protein p53): ExTRI, TRRUST; PMID 21319196, 22105368, 8521821
- TXN (thioredoxin): ExTRI; PMID 11535600
- UHMK1 (U2AF homology motif kinase 1): ExTRI; PMID 9722295
- VPREB1 (V-set pre-B cell surrogate light chain 1): ExTRI, NTNU curated; PMID 1730258, 9079818
- WNT1 (Wnt family member 1): ExTRI; PMID 18522499
- YWHAB (tyrosine 3-monooxygenase/tryptophan 5-monooxygenase activation protein beta): ExTRI; PMID 14993928, 8633077
